Caption: Differential regulation of flavonoid biosynthesis pathway in banana peels treated with or without UV-C irradiation. Number in the boxes represent E.C. numbers of the enzymes. Red and green color indicates upregulation and downregulation of genes in response to UV-C treatment.
Paper: Combined Transcriptome and Metabolome Analysis of Musa nana Laur. Peel Treated With UV-C Reveals the Involvement of Key Metabolic Pathways. Ming-zhong Chen, et al. Front Genet. 2021;12:792991. PMC8830439, F5
Pathway figure: Combined Transcriptome and Metabolome Analysis of Musa nana Laur. Peel Treated With UV-C Reveals the Involvement of Key Metabolic Pathways
